Abcc9 Pubmed:31575858 Cailey
GO-CAM causal activity model. Organism: Mus musculus.

Activities:
1. activity of Abcc9 [PMID 31575858]
   is causally upstream of or within, positive effect (+) cardiac muscle cell contraction [PMID 31575858]
2. activity of Abcc9 [PMID 31575858]
   is causally upstream of or within negative regulation of blood pressure [PMID 31575858]

Gene products: Abcc9